PBRM1 (Homo sapiens): relations recorded in PhosphoSitePlus

PBRM1 has its phosphorylation controlled by ATM [PMID 15302935, 17525332, 18077418, 21983960, 23186163, 23312004 and 7 more].